Olfr51 (MGI:MGI:1333747)
GO-CAM causal activity model. Organism: Mus musculus.

Annotated activities:
- Or1ad8 acts causally upstream of or within sensory perception of smell [sequence alignment: PMID 14611657]
- Or1ad8 acts causally upstream of or within G protein-coupled receptor signaling pathway [sequence alignment: PMID 14611657]
- Or1ad8 has olfactory receptor activity [sequence alignment: PMID 14611657]
Other statements:
- Or1ad8 (located in membrane) [sequence alignment: PMID 14611657]